MNXR94685: Membrane 1-2-diacylglycerol composition based on http://www.biomedcentral.com/1752-0509/3/38

Reaction: 2 Membrane 1,2-diacylglycerol mixture (MNXM147508) = 14 1,2 ditetradecanoylglycerol (MNXM2902) + 76 1,2-dihexadecanoyl-sn-glycerol (MNXM3132) + 4 1,2-Diacyl-sn-glycerol (dihexadec-9-enoyl, n-C16:1) (MNXM3774) + 3 1,2-Diacyl-sn-glycerol (dioctadec-11-enoyl, n-C18:1) (MNXM3775) + 2 1,2-dioctadecanoylglycerol (MNXM4217)
Not balanced or not checked.

The same reaction in each source database:
- BiGG 12dgr2_ST (Membrane 1-2-diacylglycerol composition based on http://www.biomedcentral.com/1752-0509/3/38): 2 Membrane 1,2-diacylglycerol mixture = 14 1,2-Diacyl-sn-glycerol (ditetradecanoyl, n-C14:0) + 76 1,2-Diacyl-sn-glycerol (dihexadecanoyl, n-C16:0) + 4 1,2-Diacyl-sn-glycerol (dihexadec-9-enoyl, n-C16:1) + 2 1,2-Diacyl-sn-glycerol (dioctadecanoyl, n-C18:0) + 3 1,2-Diacyl-sn-glycerol (dioctadec-11-enoyl, n-C18:1)
